MNXR168998: reaction in the MetaNetX namespace

Reaction: NADH (MNXM10) + 2 H(+) (MNXM1) + 11-cis-retinoate (MNXM33106) = 11-cis-retinal (MNXM1364166) + NAD(+) (MNXM8) + H2O (WATER)
Mass and charge balanced.
Compounds:
- NADH (MNXM10; chebi:57945), C21H27N7O14P2, charge -2, SMILES NC(=O)C1=CN([C@@H]2O[C@H](COP(=O)([O-])OP(=O)([O-])OC[C@H]3O[C@@H](N4C=NC5=C4N=CN=C5N)[C@H](O)[C@@H]3O)[C@@H](O)[C@H]2O)C=CC1
- H(+) (MNXM1; mnx:PROTON), H, charge 1, SMILES [H+]
- 11-cis-retinoate (MNXM33106; chebi:87435), C20H27O2, charge -1, SMILES CC1=C(/C=C/C(C)=C/C=C\C(C)=C\C(=O)[O-])C(C)(C)CCC1
- 11-cis-retinal (MNXM1364166; chebi:16066), C20H28O, charge 0, SMILES CC1=C(/C=C/C(C)=C/C=C\C(C)=C\C=O)C(C)(C)CCC1
- NAD(+) (MNXM8; chebi:57540), C21H26N7O14P2, charge -1, SMILES NC(=O)C1=CC=C[N+]([C@@H]2O[C@H](COP(=O)([O-])OP(=O)([O-])OC[C@H]3O[C@@H](N4C=NC5=C4N=CN=C5N)[C@H](O)[C@@H]3O)[C@@H](O)[C@H]2O)=C1
- H2O (WATER; mnx:WATER), H2O, charge 0, SMILES [H]O[H]

The same reaction in each source database:
- Rhea 47132: 11-cis-retinal + NAD(+) + H2O = 11-cis-retinoate + NADH + 2 H(+)
